An enzyme

[Reaction]
- (-)-secoisolariciresinol + NADP+ = (+)-lariciresinol + NADPH + H+

[Reactions in KEGG]
- Secoisolariciresinol + NADP+ <=> Lariciresinol + NADPH + H+ (R10226)

[Substrates]
- (-)-secoisolariciresinol; NADP+

[Products]
- (+)-lariciresinol; NADPH; H+

[Pathways]
- Biosynthesis of various plant secondary metabolites (map00999)
- Metabolic pathways (map01100)
- Biosynthesis of secondary metabolites (map01110)

The enzyme described above: (+)-lariciresinol reductase
EC 1.23.1.2
Class: Oxidoreductases > Reducing C-O-C group as acceptor > With NADH or NADPH as donor
Systematic name: (-)-secoisolariciresinol:NADP+ oxidoreductase
Also called: pinoresinol/lariciresinol reductase; pinoresinol-lariciresinol reductases; (+)-pinoresinol/(+)-lariciresinol; (+)-pinoresinol-(+)-lariciresinol reductase; PLR

[Comment]
- The reaction is catalysed in vivo in the opposite direction to that shown. A multifunctional enzyme that also reduces (+)-pinoresinol [EC 1.23.1.1, (+)-pinoresinol reductase]. Isolated from the plants Forsythia intermedia [1,2], Thuja plicata (western red cedar) [3], Linum perenne (perennial flax) [5] and Linum corymbulosum [6].

[Orthologs]
- pinoresinol/lariciresinol reductase (PLR, K21568): Arabidopsis PRR1, PRR2

[History]
- EC 1.23.1.2 created 2013

[References]
- Chu A et al. Stereospecificity of (+)-pinoresinol and (+)-lariciresinol reductases from Forsythia intermedia. J Biol Chem 268:27026-33 (1993) PMID:8262939
- Dinkova-Kostova AT et al. (+)-Pinoresinol/(+)-lariciresinol reductase from Forsythia intermedia. Protein purification, cDNA cloning, heterologous expression and comparison to isoflavone reductase. J Biol Chem 271:29473-82 (1996) PMID:8910615
- Fujita M et al. Recombinant pinoresinol-lariciresinol reductases from western red cedar (Thuja plicata) catalyze opposite enantiospecific conversions. J Biol Chem 274:618-27 (1999) PMID:9872995
- Min T et al. Crystal structures of pinoresinol-lariciresinol and phenylcoumaran benzylic ether reductases and their relationship to isoflavone reductases. J Biol Chem 278:50714-23 (2003) PMID:13129921
- Hemmati S et al. (+)-Pinoresinol/(-)-lariciresinol reductase from Linum perenne Himmelszelt involved in the biosynthesis of justicidin B. FEBS Lett 581:603-10 (2007) PMID:17257599
- Bayindir U et al. Hinokinin biosynthesis in Linum corymbulosum Reichenb. Plant J 55:810-20 (2008) PMID:18489708
